# kelch-like protein 11
KEGG ortholog K10449
Symbol: KLHL11

Functional classification
KEGG Orthology (KO) > Brite Hierarchies > Protein families: genetic information processing > Ubiquitin system
Ubiquitin system > Ubiquitin ligases (E3) > Multi subunit type E3 > Cul3 complex > Adoptor and target recognizing subunit (BTB)

Genes in model organisms
Homo sapiens (human): KLHL11
Mus musculus (house mouse): Klhl11
Rattus norvegicus (rat): Klhl11
Danio rerio (zebrafish): klhl11

References
Lenihan JA et al. Proteomic analysis reveals novel ligands and substrates for LNX1 E3 ubiquitin ligase. PLoS One 12:e0187352 (2017) doi:10.1371/journal.pone.0187352
